Organism: Homo sapiens

Regulation collected from pathway and interaction resources:
TCTN1 (Tectonic-1) acts on [this gene product] [Cellinker; PMID 21725307]
AR (Androgen receptor) regulates transcription of [this gene product] [HTRIdb; PMID 20610535]
Transcription factors without a cited paper, each regulates transcription of [this gene product]: E2F1 [ReMap, RegNetwork, TRED, DoRothEA confidence B]
Binding partners, no direction known: B9D2 [HINT, IntAct; PMID 32726168, 33961781]

Intercellular roles and location: adhesion, cell adhesion, intracellular, plasma membrane, transmembrane

Target: B9D1
Identifier: Q9UPM9
Protein name: B9 domain-containing protein 1